MNXR106349: 4-hydroxy-3-hexanone propanal-lyase (propanal-forming)

Reaction: 4-hydroxyhexan-3-one = 2 propanal
Mass and charge balanced.
EC numbers: 4.1.2.35 (propioin synthase)

The same reaction in each source database:
- KEGG R00038 (4-hydroxy-3-hexanone propanal-lyase (propanal-forming)): 2 Propanal <=> 4-Hydroxyhexan-3-one
- MetaCyc PROPIOIN-SYNTHASE-RXN: 2 1-propanal = 4-hydroxyhexan-3-one
- Rhea 11100: 4-hydroxyhexan-3-one = 2 propanal
- ModelSEED rxn00030 (4-hydroxy-3-hexanone propanal-lyase (propanal-forming); 4-Hydroxy-3-hexanone propanal-lyase; 4-hydroxy-3-hexanone aldolase; 4-hydroxy-3-hexanone propanal-lyase; R00038; propioin synthase): 2 Propanal = Propioin
